Phospholipid metabolism in Cupriavidus taiwanensis (strain DSM 17343 / BCRC 17206 / CCUG 44338 / CIP 107171 / LMG 19424 / R1) (Ralstonia taiwanensis (strain LMG 19424))

Class: Lipid metabolism

Member: Phosphate acyltransferase, gene plsX (RALTA_A2073), UniProt B3R214, EC 2.3.1.274
  a fatty acyl-[ACP] + phosphate = an acyl phosphate + holo-[ACP] [RHEA:42292]
  Location: Cytoplasm
  Evidence for the pathway: by sequence model
Member: Glycerol-3-phosphate acyltransferase, gene plsY (RALTA_A0543), UniProt B3R0V4, EC 2.3.1.275
  an acyl phosphate + sn-glycerol 3-phosphate = a 1-acyl-sn-glycero-3-phosphate + phosphate [RHEA:34075]
  Location: Cell inner membrane; Multi-pass membrane protein
  Function: Catalyzes the transfer of an acyl group from acyl-phosphate (acyl-PO(4)) to glycerol-3-phosphate (G3P) to form lysophosphatidic acid (LPA). This enzyme utilizes acyl-phosphate as fatty acyl donor, but not acyl-CoA or acyl-ACP.
  Evidence for the pathway: by sequence model
